MNXR160619: Poly 3 hydroxyalkanoate polymerase R 3 Hydroxyheptanoyl CoA

Reaction: C70 Medium chain length aliphatic Polyhydroxyalkanoate + CoA = Pre existent Polyhydroxyalkanoate granule + 3 Hydroxyheptanoyl CoA
Not balanced or not checked.
Compounds:
- C70 Medium chain length aliphatic Polyhydroxyalkanoate (MNXM1092052; biggM:C70aPHA)
- CoA (MNXM727276; chebi:57287), C21H32N7O16P3S, charge -4, SMILES CC(C)(COP(=O)([O-])OP(=O)([O-])OC[C@H]1O[C@@H](N2C=NC3=C2N=CN=C3N)[C@H](O)[C@@H]1OP(=O)([O-])[O-])[C@@H](O)C(=O)NCCC(=O)NCCS
- Pre existent Polyhydroxyalkanoate granule (MNXM1092425; biggM:PHAg)
- 3 Hydroxyheptanoyl CoA (MNXM1092446; biggM:R_3hhpcoa)

The same reaction in each source database:
- BiGG PHAPC70 (Poly 3 hydroxyalkanoate polymerase R 3 Hydroxyheptanoyl CoA): Coenzyme A + C70 Medium chain length aliphatic Polyhydroxyalkanoate = Pre existent Polyhydroxyalkanoate granule + 3 Hydroxyheptanoyl CoA
